Organism: Arabidopsis thaliana
Source: PlantGSEA

Genes (11):
AT5G45280, AT1G57590, AT2G46930, AT3G09410, AT5G26670, AT5G23870, AT3G62060, AT4G19420, AT1G09550, AT3G05910, AT4G19410

Set: CARBOHYDRATE_ESTERASE_GENE_FAMILIES_CARBOHYDRATE_ESTERASE_FAMILY_13
Carbohydrate Esterase Gene Families ,Carbohydrate Esterase Family 13
Collection: other
